Ifna6 (MGI:MGI:107662)
GO-CAM causal activity model. Organism: Mus musculus.

Annotated activities:
- Ifna6 acts causally upstream of or within defense response to virus [PMID 19130550]
- Ifna6 acts causally upstream of or within not defense response to virus [PMID 19130550]
Other statements:
- Ifna6 (located in extracellular region) [PMID 19130550]